SBML model, repository matthiaskoenig/sbmlutils: Dextormethorphan (DEX) kidney model

Dextormethorphan (DEX) kidney model
DEX and DOR can be excreted in the urine via the kidneys. The renal filtration and excretion processes are not modeled in detail, but first order irreversible mass-action kinetics are used. ",
The content of this model has been carefully created in a manual research effort. This file has been created by Matthias König using sbmlutils. For questions contact [e-mail removed].
Copyright © 2021 Matthias König.
This work is licensed under a Creative Commons Attribution 4.0 International License.
Redistribution and use of any part of this model, with or without modification, are permitted provided that the following conditions are met:
Redistributions of this SBML file must retain the above copyright notice, this list of conditions and the following disclaimer.
Redistributions in a different form must reproduce the above copyright notice, this list of conditions and the following disclaimer in the documentation and/or other materials provided with the distribution.

Compartments: plasma (size 4) NCIT:C13356, BTO:0000131; kidney (size 1.5) FMA:7203, BTO:0000671; urine (size 1) FMA:12274, NCIT:C13283; plasma membrane (size nan) NCIT:C13735, FMA:63841

Species
- dextormethorphan (plasma): symbol dex_ext; in plasma; initial 0; CHEBI:4470; NCIT:C62022
- dextrorphan (plasma): symbol dor_ext; in plasma; initial 0; CHEBI:29133; NCIT:C171857
- dextormethorphan (urine): symbol dex_urine; in urine; initial 0; CHEBI:4470; NCIT:C62022
- dextrorphan (urine): symbol dor_urine; in urine; initial 0; CHEBI:29133; NCIT:C171857

Reactions
1. DEX urinary excretion: dextormethorphan (plasma) => dextormethorphan (urine)
   rate = DEXEX_k * Vki * dex_ext
2. DOR excretion: dextrorphan (plasma) => dextrorphan (urine)
   rate = DOREX_k * Vki * dor_ext

Parameters
DEXEX_k (DEX urinary excretion rate) = 0.017 1/min; DOREX_k (DOR urinary excretion rate) = 0.14 1/min